LGALS13 (galectin 13)
Homo sapiens, CollecTRI2

Regulator class: candidate transcription cofactor
Content: signed links from curated resources and from text mining of abstracts (ExTRI2); counts in brackets are statements of an increase or a decrease

Activated targets (17):
- ALDH3A1 (aldehyde dehydrogenase 3 family member A1): ExTRI2 (6 up, 0 down); PMID 28889122
- CCN2 (cellular communication network factor 2): ExTRI2; PMID 31937306
- CD80 (CD80 molecule): ExTRI2; PMID 23838998
- CD86 (CD86 molecule): ExTRI2; PMID 23838998
- EBI3 (Epstein-Barr virus induced 3): ExTRI2; PMID 19920777
- EDN1 (endothelin 1): ExTRI2; PMID 31937306
- FCGR2B (Fc gamma receptor IIb): ExTRI2 (3 up, 0 down); PMID 19800850
- FOXP3 (forkhead box P3): ExTRI2; PMID 36883358
- GAPDH (glyceraldehyde-3-phosphate dehydrogenase): ExTRI2; PMID 30309408
- HAVCR2 (hepatitis A virus cellular receptor 2): ExTRI2 (7 up, 1 down); PMID 36610329, 25158758, 30309408, 24321251, 21385853, 19017954
- IDO1 (indoleamine 2,3-dioxygenase 1): ExTRI2; PMID 27799931
- IL10 (interleukin 10): ExTRI2 (6 up, 1 down); PMID 37881127, 24321251, 34654474, 36883358, 20603157, 19800850
- IL13 (interleukin 13): ExTRI2; PMID 27876361
- ITGAE (integrin subunit alpha E): ExTRI2; PMID 28889122
- TDO2 (tryptophan 2,3-dioxygenase): ExTRI2; PMID 27799931
- TLR4 (toll like receptor 4): ExTRI2; PMID 36610329, 21562126
- TNF (tumor necrosis factor): ExTRI2 (6 up, 5 down); PMID 25158758, 37006235, 17560833, 22186414, 24321251, 21562126, 19800850

Repressed targets (23):
- C5 (complement C5): ExTRI2; PMID 19800850
- CD14 (CD14 molecule): ExTRI2; PMID 21562126
- CDKN1A (cyclin dependent kinase inhibitor 1A): ExTRI2 (0 up, 2 down); PMID 16177004
- CDKN1B (cyclin dependent kinase inhibitor 1B): ExTRI2; PMID 16177004
- FCGR2A (Fc gamma receptor IIa): ExTRI2; PMID 19800850
- GCGR (glucagon receptor): ExTRI2; PMID 24742675
- GPT (glutamic--pyruvic transaminase): ExTRI2; PMID 23118999
- HMGB1 (high mobility group box 1): ExTRI2; PMID 24321251
- IFNG (interferon gamma): ExTRI2 (4 up, 6 down); PMID 35715604, 37006235, 18282810, 24477688, 19920777, 24333756, 17560833, 18346632 and 3 more
- IL15 (interleukin 15): ExTRI2; PMID 24321251
- IL17A (interleukin 17A): ExTRI2 (3 up, 4 down); PMID 24477688, 24321251, 18282810, 29458010, 19920777, 36883358, 19902429
- IL1B (interleukin 1 beta): ExTRI2 (0 up, 3 down); PMID 21562126, 19800850
- IL4 (interleukin 4): ExTRI2; PMID 35715604, 34654474
- IL6 (interleukin 6): ExTRI2 (1 up, 3 down); PMID 25158758, 24321251, 21562126, 31733121
- LAT (linker for activation of T cells): ExTRI2; PMID 34654474
- LCK (LCK proto-oncogene, Src family tyrosine kinase): ExTRI2; PMID 34654474
- MMP2 (matrix metallopeptidase 2): ExTRI2; PMID 28704475
- MMP9 (matrix metallopeptidase 9): ExTRI2 (0 up, 2 down); PMID 28704475
- TGFB1 (transforming growth factor beta 1): ExTRI2 (3 up, 3 down); PMID 16177004, 27876361, 20603157
- TIMP1 (TIMP metallopeptidase inhibitor 1): ExTRI2; PMID 28704475
- TLR2 (toll like receptor 2): ExTRI2; PMID 21562126
- TMPRSS11D (transmembrane serine protease 11D): ExTRI2; PMID 23118999
- ZAP70 (zeta chain of T cell receptor associated protein kinase 70): ExTRI2; PMID 34654474

Targets with no sign in the literature, given a negative sign by the database's default rules (3):
- ACE2 (angiotensin converting enzyme 2): ExTRI2; PMID 36325323
- PRDX2 (peroxiredoxin 2): ExTRI2; PMID 33727589
- RAC1 (Rac family small GTPase 1): ExTRI2; PMID 31786520
